Signaling by EGFRvIII in Cancer

Organism: Homo sapiens
Source: Reactome R-HSA-5637812

Parent pathway: Signaling by EGFR in Cancer
Child pathways:
- Constitutive Signaling by EGFRvIII

EGFRvIII (EGFR V30_R297delinsG) is the most prevalent EGFR variant in glioblastoma, but it is also found in other cancer types. In-frame deletion of the ligand binding domain in EGFRvIII is frequently accompanied with genomic amplification, resulting in over-expression of EGFRvIII. EGFRvIII dimerizes and autophosphorylates spontaneously and is therefore constitutively active (Fernandes et al. 2001)
Evidence (PubMed): 11087732

Genes (sub-pathways included) (15): CBL, CDC37, EGF, EGFR, GAB1, GRB2, HRAS, HSP90AA1, KRAS, NRAS, PIK3CA, PIK3R1, PLCG1, SHC1, SOS1